Bicuculline
Mus musculus, Comparative Toxicogenomics Database, MeSH D001640

Bicuculline results in decreased expression of protein:
- Gria2 (PMID 22262897)

Interactions in context:
- [Bicuculline co-treated with Ethanol] results in increased cleavage of CASP3 protein (PMID 29044621)
- [Bicuculline co-treated with Ethanol] results in increased phosphorylation of ERN1 protein (PMID 29044621)
- Bicuculline promotes the reaction [Ethanol results in increased activity of GPT protein] (PMID 29044621)
- MECP2 protein affects the reaction [Bicuculline results in decreased expression of GRIA2 protein] (PMID 22262897)
- [Bicuculline co-treated with 4-Aminopyridine] results in decreased expression of GRIN2D protein (PMID 19911010)
- [Bicuculline co-treated with Ethanol] results in increased expression of MAP3K5 protein (PMID 29044621)
- [Bicuculline co-treated with 4-Aminopyridine] results in increased activity of and results in increased phosphorylation of MAPK1 protein (PMID 19911010)
- Dizocilpine Maleate inhibits the reaction [[Bicuculline co-treated with 4-Aminopyridine] results in increased activity of and results in increased phosphorylation of MAPK1 protein] (PMID 19911010)
- [Bicuculline co-treated with 4-Aminopyridine] results in increased activity of and results in increased phosphorylation of MAPK3 protein (PMID 19911010)
- Dizocilpine Maleate inhibits the reaction [[Bicuculline co-treated with 4-Aminopyridine] results in increased activity of and results in increased phosphorylation of MAPK3 protein] (PMID 19911010)
- [Bicuculline co-treated with Ethanol] results in increased expression of MAPK8 protein (PMID 29044621)
- MPDZ protein affects the susceptibility to Bicuculline (PMID 14960011)

Effects on cell and tissue processes:
- [Bicuculline co-treated with Ethanol] results in increased apoptotic process, in Hepatocytes (PMID 29044621)
- Bicuculline affects chemical synaptic transmission, in Amygdala, Neurons (PMID 18272879)
- [Bicuculline co-treated with 6-Cyano-7-nitroquinoxaline-2,3-dione] results in decreased chemical synaptic transmission, in Amygdala, Neurons (PMID 18272879)
- [Bicuculline co-treated with Ethanol] results in increased cholesterol biosynthetic process, in Serum (PMID 29044621)
- [Bicuculline co-treated with Ethanol] results in increased cholesterol biosynthetic process, in Hepatocytes (PMID 29044621)
- Bicuculline results in increased dendrite arborization, in Hippocampus, Neurons, Neuroglia, Cells, Cultured (PMID 30395321)
- [Bicuculline co-treated with Ethanol] results in increased L-aspartate:2-oxoglutarate aminotransferase activity, in Serum (PMID 29044621)
- [[Bicuculline co-treated with Ethanol] results in increased lipid catabolic process] which results in increased abundance of Malondialdehyde, in Hepatocytes (PMID 29044621)
- Bicuculline inhibits the reaction [Glutathione affects swimming behavior] (PMID 32707044)
